Uracil 5-carboxylate (cpd01938) in ModelSEED biochemistry

formula C5H3N2O4, charge -1, mass 155.0; SMILES O=C([O-])c1c[nH]c(=O)[nH]c1=O; InChIKey ZXYAAVBXHKCJJB-UHFFFAOYSA-M

Synonyms: 2,4-dihydroxy-5-pyrimidinecarboxylic acid; 2,4-dioxo-1,2,3,4-tetrahydropyrimidine-5-carboxylate; 2,4-dioxo-1,2,3,4-tetrahydropyrimidine-5-carboxylic acid; 5-Carboxyuracil; 5-carboxyuracil; Uracil 5-carboxylic acid; isoorotic acid; uracil 5-carboxylic acid

KEGG C03030; MetaCyc CPD-629; ChEBI 58159

Formed in:
- O2 + 2-Oxoglutarate + 5-Formyluracil => CO2 + Succinate + H+ + Uracil 5-carboxylate (rxn13969, EC 1.14.11.6)
Consumed in:
- H+ + Uracil 5-carboxylate => CO2 + Uracil (rxn00716, EC 4.1.1.66)